MNXR185580: reaction in the MetaNetX namespace

Reaction: cysteamine + CO2 + (R)-4'-phosphopantothenate = H(+) + N-[(R)-4-phosphopantothenoyl]-L-cysteine + H2O
Mass and charge balanced.
EC numbers: 3.5.1

The same reaction in each source database:
- MetaCyc RXN-18355: (R)-4'-phosphopantothenoyl-L-cysteine + H2O + H+ => cysteamine + (R)-4'-phosphopantothenate + CO2
- ModelSEED rxn44168: H2O + H+ + (R)-4'-Phosphopantothenoyl-L-cysteine = CO2 + Cysteamine + 4-phosphopantothenate
